Reaction: H(+) (MNXM1) + hexacosanal (MNXM56322) + NADPH (MNXM738702) = hexacosan-1-ol (MNXM56321) + NADP(+) (MNXM5)
Mass and charge balanced.
Compounds:
- H(+) (MNXM1; mnx:PROTON), H, charge 1, SMILES [H+]
- hexacosanal (MNXM56322; chebi:78439), C26H52O, charge 0, SMILES CCCCCCCCCCCCCCCCCCCCCCCCCC=O
- NADPH (MNXM738702; chebi:57783), C21H26N7O17P3, charge -4, SMILES NC(=O)C1=CN([C@@H]2O[C@H](COP(=O)([O-])OP(=O)([O-])OC[C@H]3O[C@@H](N4C=NC5=C4N=CN=C5N)[C@H](OP(=O)([O-])[O-])[C@@H]3O)[C@@H](O)[C@H]2O)C=CC1
- hexacosan-1-ol (MNXM56321; chebi:28415), C26H54O, charge 0, SMILES CCCCCCCCCCCCCCCCCCCCCCCCCCO
- NADP(+) (MNXM5; chebi:58349), C21H25N7O17P3, charge -3, SMILES NC(=O)C1=CC=C[N+]([C@@H]2O[C@H](COP(=O)([O-])OP(=O)([O-])OC[C@H]3O[C@@H](N4C=NC5=C4N=CN=C5N)[C@H](OP(=O)([O-])[O-])[C@@H]3O)[C@@H](O)[C@H]2O)=C1

The same reaction in each source database:
- ModelSEED: NADP + 1-Hexacosanol = NADPH + H+ + hexacosanal

Names: alcohol dehydrogenase [NAD(P)+]; ALCOHOL-DEHYDROGENASE-NADP+-RXN.c.metaexp.CPD-7871_CPD-7883_NADP_NADPH; alcohol dehydrogenase [NAD(P)]; alcohol:NAD(P)+ oxidoreductase; aldehyde reductase (NADPH/NADH); retinal reductase; alcohol dehydrogenase [NAD(P)(+)]
EC numbers: 1.1.1.71 (alcohol dehydrogenase [NAD(P)(+)])
Source identifiers: ModelSEED rxn36117
MetaNetX MNXR181446
